SRMS (src-related kinase lacking C-terminal regulatory tyrosine and N-terminal myristylation sites)
Homo sapiens, iPTMnet

Substrates (phosphorylation sites) (1):
- SRMS (src-related kinase lacking C-terminal regulatory tyrosine and N-terminal myristylation sites): Y380 (UniProt); PMID 23822091
